BirA regulon
Dorea longicatena DSM 13814, RegPrecise 3

Biological process: Biotin biosynthesis
Effector: Biotin
Regulator family: BirA
Regulator locus tag: DORLON_00878
Regulog: BirA - Clostridia-3
Regulator type: Transcription factor
Regulation mode: repressor
Size: 4 genes in 3 operons
Method: comparative genomics reconstruction; positions are relative to the first gene's start codon

Regulated operons:
- bioY. Site: TTGTTAAC-(15)-GTTGACAT at -123 (score 8.7). Genes: bioY (DORLON_00987): Substrate-specific component BioY of biotin ECF transporter.
- bioY-bioD. Site: TTGTAAAC-(15)-GTTGACAA at -88 (score 8.9). Genes: bioY (DORLON_01236): Substrate-specific component BioY of biotin ECF transporter; bioD (DORLON_01235): Dethiobiotin synthetase (EC 6.3.3.3).
- bioB. Site: ATGTTAAC-(15)-GTTAACAA at -65 (score 8.6). Genes: bioB (DORLON_02721): Biotin synthase (EC 2.8.1.6).
